Type: protein
Organism: Homo sapiens

Targets:
1. [this protein] stabilizes PARP1 by acetylation at Lys949. PMID 31616951
2. [this protein] stabilizes TP53 by acetylation at Lys120. PMID 26882543
3. [this protein] destabilizes MDM2 by ubiquitination. PMID 26882543

Regulator: NAT10
Identifier: Q9H0A0
Protein name: RNA cytidine acetyltransferase